Organism: Saccharomyces cerevisiae S288C
Assembly: Heteropentamer

Components:
1. divalent metal cation (CHEBI:60240), 1 copy
2. KAE1 (tRNA N6-adenosine threonylcarbamoyltransferase, UniProt P36132), 1 copy
3. GON7 (EKC/KEOPS complex subunit GON7, UniProt P46984), 1 copy
4. BUD32 (EKC/KEOPS complex subunit BUD32, UniProt P53323), 1 copy
5. CGI121 (EKC/KEOPS complex subunit CGI121, UniProt Q03705), 1 copy
6. PCC1 (EKC/KEOPS complex subunit PCC1, UniProt Q3E833), 1 copy

EC: 2.3.1.234
PDB structures: 4WX8, 4wxa, 4ww7, 4ww9, 4wwa, 4ww5
Evidence: physical interaction evidence used in manual assertion (ECO:0000353); intact:EBI-1201092
References: PMID 16874308, PMID 21183954, PMID 16564010, PMID 25735745

Complex: KEOPS tRNA N6-adenosine threonylcarbamoyltransferase complex
Complex Portal accession: CPX-995
Also called: N(6)-L-threonylcarbamoyladenine synthase complex; Kinase, putative Endopeptidase, and Other Proteins of Small size complex; EKC complex; Endopeptidase-like Kinase Chromatin-associated complex

Catalyses the transfer of the threonylcarbamoyl-moiety of threonylcarbamoyladenylate (TCA) onto A37 of substrate tRNA in the cytoplasm. The N6-threonylcarbamoyladenosine (t6A) modification is present at position 37 of tRNAs that recognize ANN-codons, with N being any nucleotide, enhancing the codon-anti-codon interaction and is required for recognition of the AUG start codon. The modification is thus important for maintaining translational fidelity and also appears to play a role in transcription and telomere homeostasis. The unstable TCA intermediate is synthesised from ATP, threonine and bicarbonate by the SUA5 (P32579) enzyme.

Properties: The complex forms a linear heteropentameric structure. The active site of KAE1, centered on the conserved metal cluster and containing an ATP binding site, is at the bottom of a crater whose walls are made of KAE1, BUD32, PCC1 and GON7. Residues from KAE1, BUD32 and PCC1 contribute to a positively-charged surface patch around the ATP binding site of KAE1, which may be involved in tRNA binding. Binding to KAE1 appears to maintain BUD32 in an inactive conformation inhibiting its kinase activity.

Gene Ontology: maintenance of translational fidelity (GO:1990145); ATP binding (GO:0005524); tRNA threonylcarbamoyladenosine modification (GO:0002949); telomere maintenance (GO:0000723); N(6)-L-threonylcarbamoyladenine synthase (GO:0061711); EKC/KEOPS complex (GO:0000408)